Regulon: SoxR regulon
Species: Erythrobacter sp. NAP1
Database: RegPrecise 3
Biological process: Superoxide stress response
Effector: Paraquat
Regulator family: MerR
Regulator locus tag: NAP1_02245
Regulog: SoxR - Sphingomonadales
Regulator type: Transcription factor
Regulation mode: activator (repressor)
Size: 1 genes in 1 operons
Method: comparative genomics reconstruction; positions are relative to the first gene's start codon

Regulated operons:
- PF00903. Site: ATCTCAAGTTAGGTTGAGGT at -26 (score 6.2). Genes: PF00903 (NAP1_02240): Glyoxalase/bleomycin resistance protein/dioxygenase.
